# Interstitial collagenase (gene MMP1, UniProt P28053, BMDBP00811)

Organism: Bos taurus
Type: enzyme
EC: 3.4.24.7
General function: Involved in calcium ion binding
Specific function: Cleaves collagens of types I, II, and III at one site in the helical domain. Also cleaves collagens of types VII and X.

## Associated metabolites
L-Cysteine